Category: Malignant neoplasm of skin
Organism: Homo sapiens
Source: DisGeNet, disease

Members (60):
1. AIRE, AKT1, AQP3, ASIP, CASP10, CASP8, CEBPA, CSF3, CSNK2A1, CSNK2A2, CSNK2B, EPHX1, ERBB3, ERBB4, ERCC2, FLT1, GJA1, GJB2, GJB5, GLI2, GSTT1, GYPA, HCAR2, HCAR3, HIF1A, HRAS, IGF1, IGF1R, IL1A, IVL, KIT, KRT1, KRT10, KRT17, LORICRIN, MMP9, NFE2L2, NOTCH1, NOTCH2, NOTCH3, NOTCH4, NPPA, ODC1, POLE, POT1, PPARD, PTCH1, PTGS2, PTK2B, RELA
2. SMO, SOD2, SP1, TGFB1, TGFBR1, TP53, TYR, XPA, XPC, XRCC3